Reaction: diphosphate + Bacteriochlorophyll c = (2E,6E)-farnesyl diphosphate + Bacteriochlorophyllide c
Mass and charge balanced.
Compounds:
- diphosphate (MNXM11; chebi:33019), HO7P2, charge -3, SMILES [H]OP(=O)([O-])OP(=O)([O-])[O-]
- Bacteriochlorophyll c (MNXM730203; keggC:C18163), C46H52MgN4O4*2, charge 0, SMILES [*]C1=C(C)/C2=C/C3=C(C(C)O)C(C)=C4/C(C)=C5\N=C(C6=C7C(=C([*])/C(=C/C1=N2)N7[Mg]N34)C(=O)C6)[C@@H](CCC(=O)OC/C=C(\C)CC/C=C(\C)CCC=C(C)C)[C@@H]5C
- (2E,6E)-farnesyl diphosphate (MNXM1363833; chebi:175763), C15H25O7P2, charge -3, SMILES CC(C)=CCC/C(C)=C/CC/C(C)=C/COP(=O)([O-])OP(=O)([O-])[O-]
- Bacteriochlorophyllide c (MNXM726550; keggC:C18161), C31H28MgN4O4*2, charge 0, SMILES [*]C1=C(C)/C2=C/C3=C(C(C)O)C(C)=C4/C(C)=C5\N=C(C6=C7C(=C([*])/C(=C/C1=N2)N7[Mg]N34)C(=O)C6)[C@@H](CCC(=O)O)[C@@H]5C

The same reaction in each source database:
- KEGG: Bacteriochlorophyllide c + trans,trans-Farnesyl diphosphate <=> Bacteriochlorophyll c + Diphosphate

Names: trans,trans-farnesyl-diphosphate:bacteriochlorophyllide-c farnesyltransferase
EC numbers: 2.5.1.-
Source identifiers: KEGG R09064
MetaNetX MNXR112513
